Curated chemical-gene interactions, Comparative Toxicogenomics Database
Organism: Homo sapiens

Interactions in context:
- APP protein mutant form results in decreased abundance of the compound (PMID 39172838)
- PF-06840003 inhibits the reaction [APP protein mutant form results in decreased abundance of the compound] (PMID 39172838)
- MAPT protein mutant form results in increased abundance of the compound (PMID 39172838)
- PF-06840003 inhibits the reaction [MAPT protein mutant form results in increased abundance of the compound] (PMID 39172838)

Effects on cell and tissue processes:
- [Hydrogen Peroxide affects amino acid biosynthetic process] which results in increased abundance of the compound, in Myocytes, Cardiac, Cell Line, Transformed (PMID 35227738)
- [[Melatonin co-treated with ortho-topolin riboside] affects amino acid metabolic process] which results in decreased abundance of the compound, in A549 Cells (PMID 38325522)
- [[Melatonin co-treated with ortho-topolin riboside] affects amino acid metabolic process] which results in decreased abundance of the compound, in Lung, Cell Line, Tumor (PMID 38325522)
- [Methotrexate affects amino acid metabolic process] which results in increased abundance of the compound, in Lymphocytes, Cell Line, Tumor (PMID 36531023)
- [ortho-topolin riboside affects amino acid metabolic process] which affects the abundance of the compound, in Lung, Cell Line, Tumor (PMID 35066937)
- [ortho-topolin riboside affects amino acid metabolic process] which results in decreased abundance of the compound, in Lung, Cell Line, Tumor (PMID 38325522)
- [ortho-topolin riboside affects amino acid metabolic process] which results in increased abundance of the compound, in A549 Cells (PMID 35066937)
- [Ribavirin affects amino acid metabolic process] which results in decreased abundance of the compound, in Lung, Cell Line, Tumor (PMID 36529159)
- [shuanghuang shengbai affects amino acid metabolic process] which affects the abundance of the compound, in Lung, Cell Line, Tumor, Serum (PMID 36933457)
- [Propofol affects isoleucine metabolic process] which results in increased abundance of the compound, in Ovary, Cell Line, Tumor (PMID 36207479)

Compound: Isoleucine (MeSH D007532)
